POLR3G: pathway-derived functional interactions
Reactome functional interaction network. Organism: Homo sapiens.

- POLR3G is acted on by [activation] NFIA, NFIB, NFIC, NFIX, SSB.
- POLR3G is functionally linked, without direction, to [same complex, shared input] BDP1, BRF1, BRF2, GTF3A, GTF3C1, GTF3C2, GTF3C3, GTF3C4, GTF3C5, GTF3C6, POU2F1, SNAPC1, SNAPC2, SNAPC3, SNAPC4, SNAPC5, TBP, ZNF143.
- POLR3G is functionally linked, without direction, to [same complex] CRCP, POLR1C, POLR1D, POLR2E, POLR2F, POLR2H, POLR2K, POLR2L, POLR3A, POLR3B, POLR3C, POLR3D, POLR3E, POLR3F, POLR3H, POLR3K.